Pathway figure: A novel combinatorial cancer immunotherapy
Paper: A novel combinatorial cancer immunotherapy. Toshihiro Nagato, et al. Oncoimmunology. 2014;3:e28440. PMC4063146, F1

Caption: Figure 1. Co-administration of poly-IC and blocking antibodies of the PD-1/PD-L1 pathway may enhance anticancer cytotoxic T lymphocyte responses. (A and B) Potential mechanisms accounting for the therapeutic benefit of polyinosinic-polycytidylic acid (poly-IC) and programmed cell death-1 (PD-1/PD-L1) blockade. (A) Poly-IC stimulates dendritic cells (DCs) to increase expression of peptide/MHC complexes and secrete cytokines, including type-I interferon (IFN) that enhances cytotoxic T lymphocyte (CTL) activation, proliferation, and maturation. The blockade of PD-1/PD-L1 pathway using monoclonal antibodies (mAbs) improves T cell activation, and CTLs expand and become more potent effector cells. (B) Poly-IC activates DCs at the tumor site and enhances tumor antigen cross-presentation, leading to the generation of new CTL responses. The blockade of PD-1/PD-L1 pathway enhances the effector phase of CTL responses. Green arrows, stimulatory; red arrows, inhibitory.
